Organism: Neurospora crassa (strain ATCC 24698 / 74-OR23-1A / CBS 708.71 / DSM 1257 / FGSC 987)

Sub-pathway: L-cysteine from L-serine
Step 2 of 2: Cysteine synthase 1, gene cys-17, UniProt Q7RYW6, EC 2.5.1.-, 2.5.1.47
  O-succinyl-L-serine + hydrogen sulfide = L-cysteine + succinate [RHEA:53816]
  O-acetyl-L-serine + hydrogen sulfide = L-cysteine + acetate [RHEA:14829]
  Cofactors: pyridoxal 5'-phosphate
  Location: Mitochondrion
  Evidence for the pathway: curator inference (PMID:15522735)

Pathway: L-cysteine biosynthesis (amino-acid biosynthesis) in Neurospora crassa (strain ATCC 24698 / 74-OR23-1A / CBS 708.71 / DSM 1257 / FGSC 987).
